L-ascorbate degradation in Salmonella paratyphi A (strain ATCC 9150 / SARB42)

Class: Cofactor degradation

Sub-pathway: D-xylulose 5-phosphate from L-ascorbate
Step 1 of 4: Probable L-ascorbate-6-phosphate lactonase UlaG, gene ulaG (SPA4199), UniProt Q5PJ49, EC 3.1.1.-
  L-ascorbate 6-phosphate + H2O = 3-dehydro-L-gulonate 6-phosphate [RHEA:28803]
  Cofactors: a divalent metal cation
  Location: Cytoplasm
  Function: Probably catalyzes the hydrolysis of L-ascorbate-6-P into 3-keto-L-gulonate-6-P. Is essential for L-ascorbate utilization under anaerobic conditions.
  Evidence for the pathway: by sequence model
Step 2 of 4: 3-keto-L-gulonate-6-phosphate decarboxylase UlaD, gene ulaD (SPA4203), UniProt Q5PJ63, EC 4.1.1.85
  3-dehydro-L-gulonate 6-phosphate + H(+) = L-xylulose 5-phosphate + CO2 [RHEA:14353]
  Cofactors: Mg(2+)
  Evidence for the pathway: by sequence model
Step 3 of 4: L-ribulose-5-phosphate 3-epimerase UlaE, gene ulaE (SPA4204), UniProt Q5PJ62, EC 5.1.3.22
  L-ribulose 5-phosphate = L-xylulose 5-phosphate [RHEA:18497]
  Evidence for the pathway: by sequence model
Step 4 of 4: L-ribulose-5-phosphate 4-epimerase UlaF, gene ulaF (SPA4205), UniProt Q5PJ61, EC 5.1.3.4
  L-ribulose 5-phosphate = D-xylulose 5-phosphate [RHEA:22368]
  Cofactors: Zn(2+)
  Function: Catalyzes the isomerization of L-ribulose 5-phosphate to D-xylulose 5-phosphate. Is involved in the anaerobic L-ascorbate utilization.
  Evidence for the pathway: by sequence model
